superpathway of ammonia assimilation (plants)

Organism: Arabidopsis thaliana
Source: AraCyc PMN 17

Steps:
[ammonia assimilation cycle II]
1. ammonium + L-glutamate + ATP => H+ + L-glutamine + ADP + phosphate (EC 6.3.1.2; GLUTAMINESYN-RXN)
   enzyme: glutamine synthetase, encoded by GLN1;2 (AT1G66200.3)
   enzyme: glutamate-ammonia ligase, encoded by GLN1;5 (AT1G48470); located in cytosol
2. 2-oxoglutarate + L-glutamine + 2 reduced ferredoxin [iron-sulfur] cluster + 2 H+ => 2 L-glutamate + 2 oxidized ferredoxin [iron-sulfur] cluster (EC 1.4.7.1; GLUTAMATE-SYNTHASE-FERREDOXIN-RXN)
   enzyme: glutamate synthase (ferredoxin-dependent), encoded by AT5G04140; evidence: PMID 9596633. Note: There are two genes in Arabidopsis encoding ferredoxin-dependent glutamate synthase. GLU1 is primarily expressed in the leaves and its expression is induced by light and sucrose, whereas GLU2 is preferentially expressed in roots. Both GLU1 and GLU2 have a chloroplast targetting signal. GLU1 plays a major role in assimilating the large amount of ammonia released from photorespiration and is also involved in primary nitrogen assimilation in leaves. GLU2 may be involved in primary nitrogen assimilation in roots. The GLU1 mutant which has drastically reduced leaf Fd-GOGAT activities is not viable under photorespiration conditions. The GLU1 mutant does not respond to exogenously supplied inorganic nitrogen under normal conditions[PMID 9596633].
   enzyme: Ferredoxin-dependent glutamate synthase 2, chloroplastic, encoded by AT2G41220; evidence: PMID 9596633. Note: There are two genes in Arabidopsis encoding ferredoxin-dependent glutamate synthase. GLU1 is primarily expressed in the leaves and its expression is induced by light and sucrose, whereas GLU2 is preferentially expressed in roots. Both GLU1 and GLU2 have a chloroplast targetting signal. GLU1 plays a major role in assimilating the large amount of ammonia released from photorespiration and is also involved in primary nitrogen assimilation in leaves. GLU2 may be involved in primary nitrogen assimilation in roots.
[L-glutamate biosynthesis IV]
3. L-glutamine + 2-oxoglutarate + NADH + H+ => 2 L-glutamate + NAD+ (EC 1.4.1.14; GLUTAMATE-SYNTHASE-NADH-RXN)
   enzyme: glutamate synthase (NADH), encoded by AT5G53460

Genes (5): GSR2, GLN1;5, GLU1, GLU2, GLT1

Identifier: PWY-3282
Pathway class: Ammonia Assimilation
Sub-pathways: ammonia assimilation cycle II; ammonia assimilation cycle I
